D-Xylosylprotein (cpd12092) in ModelSEED biochemistry

formula C9H14N2O7R2, charge 0, mass 264.0; SMILES *NC(=O)[C@H](CO[C@@H]1OC[C@@H](O)[C@H](O)[C@H]1O)NC(*)=O

Synonyms: O-beta-D-Xylosylprotein; Protein O-D-xyloside

KEGG C02399; MetaCyc CPD-8542

Formed in:
- Protein + Dolichyl D-xylosyl phosphate <=> H+ + Dolichyl phosphate + D-Xylosylprotein (rxn06363, EC 2.4.2.33)
- Dolichyl D-xylosyl phosphate + Protein serine <=> H+ + Dolichyl phosphate + D-Xylosylprotein (rxn11568, EC 2.4.2.33)
- General-Protein-Substrates + CPD-175 <=> D-Xylosylprotein + DOLICHOLP (rxn17623, EC 2.4.2.33)